Category: NGFR/NTR/TRK
Organism: Homo sapiens
Source: HPMR, subclass

Members (4):
1. NTRK1, NTRK2, NTRK3, TFG